NASP (nuclear autoantigenic sperm protein (histone-binding))
Signalling relations curated in SPIKE. Organism: Homo sapiens.

- Upstream: ATM regulates (effect not stated) NASP by phosphorylation [Matsuoka 2007, PMID 17525332]
- Upstream: MYC activates (+) NASP by transcription regulation. MYC putative target genes [Zeller 2006, PMID 17093053]
- Upstream: ATR regulates (effect not stated) NASP by phosphorylation. Stokes et al (Comb Lab) [Stokes 2007, PMID 18077418]
- Interacts with: H3C10 (IP) [PMID 16189514]; H2BC15 (Y2H) [PMID 17145710]; LUC7L2 (IP) [PMID 16169070]; IKBKE (Y2H) [PMID 17145710]; SGK1 (Y2H) [PMID 17145710]; FTSJ1 (Y2H) [PMID 17145710]; HLA-B (Y2H) [PMID 17145710]; TRAF6 (Y2H) [PMID 17145710, 17353931]; TFE3 (Y2H) [PMID 17145710]; H3C14 (IP) [PMID 16189514]; BCAR3 (Y2H) [PMID 17145710]; ARF6 (Y2H) [PMID 17145710]; MCC (Y2H) [PMID 17145710]; H3C8 (IP) [PMID 16189514]; ULK2 (IP) [PMID 16169070]; GABARAPL2 (Y2H) [PMID 17145710]